Pathway: chorismate biosynthesis
Organism: Staphylococcus aureus (strain JH1)

Class: Metabolic intermediate biosynthesis

Sub-pathway: chorismate from D-erythrose 4-phosphate and phosphoenolpyruvate
Step 2 of 7: 3-dehydroquinate synthase, gene aroB (SaurJH1_1553), UniProt A6U1T4, EC 4.2.3.4
  7-phospho-2-dehydro-3-deoxy-D-arabino-heptonate = 3-dehydroquinate + phosphate [RHEA:21968]
  Cofactors: Co(2+), Zn(2+), NAD(+)
  Location: Cytoplasm
  Function: Catalyzes the conversion of 3-deoxy-D-arabino-heptulosonate 7-phosphate (DAHP) to dehydroquinate (DHQ).
  Evidence for the pathway: by sequence model
Step 3 of 7: 3-dehydroquinate dehydratase, gene aroD (SaurJH1_0845), UniProt A6TZT3, EC 4.2.1.10
  3-dehydroquinate = 3-dehydroshikimate + H2O [RHEA:21096]
  Evidence for the pathway: by sequence model
Step 4 of 7: Shikimate dehydrogenase (NADP(+)), gene aroE (SaurJH1_1688), UniProt A6U268, EC 1.1.1.25
  shikimate + NADP(+) = 3-dehydroshikimate + NADPH + H(+) [RHEA:17737]
  Function: Involved in the biosynthesis of the chorismate, which leads to the biosynthesis of aromatic amino acids. Catalyzes the reversible NADPH linked reduction of 3-dehydroshikimate (DHSA) to yield shikimate (SA).
  Evidence for the pathway: by sequence model
Step 5 of 7: Shikimate kinase, gene aroK (SaurJH1_1629), UniProt A6U209, EC 2.7.1.71
  shikimate + ATP = 3-phosphoshikimate + ADP + H(+) [RHEA:13121]
  Cofactors: Mg(2+)
  Location: Cytoplasm
  Evidence for the pathway: by sequence model
Step 6 of 7: 3-phosphoshikimate 1-carboxyvinyltransferase, gene aroA (SaurJH1_1552), UniProt A6U1T3, EC 2.5.1.19
  3-phosphoshikimate + phosphoenolpyruvate => 5-O-(1-carboxyvinyl)-3-phosphoshikimate + phosphate [RHEA:21256]
  Location: Cytoplasm
  Function: Catalyzes the transfer of the enolpyruvyl moiety of phosphoenolpyruvate (PEP) to the 5-hydroxyl of shikimate-3-phosphate (S3P) to produce enolpyruvyl shikimate-3-phosphate and inorganic phosphate.
  Evidence for the pathway: by sequence model
Step 7 of 7: Chorismate synthase, gene aroC (SaurJH1_1554), UniProt A6U1T5, EC 4.2.3.5
  5-O-(1-carboxyvinyl)-3-phosphoshikimate = chorismate + phosphate [RHEA:21020]
  Cofactors: FMNH2
  Evidence for the pathway: by sequence model
